Pathway figure: Illustration depicting the roles of Yap in submandibular gland epithelial development
Paper: The Hippo pathway effector YAP is an essential regulator of ductal progenitor patterning in the mouse submandibular gland. Aleksander D Szymaniak, et al. eLife. 2017;6:e23499. PMC5466420, F10
Candidate Homo sapiens genes, from OCR of the figure and alias matching: LATS1, LATS2, EGFR, KRT14, EREG

Caption: We propose nuclear Yap specifies the identity of ductal progenitors, in part by promoting the expression of Ereg and subsequent activation of EGFR signaling. Activated Lats1/2 in the maturing ductal structures promotes the phosphorylation of Yap, which directs the removal of nuclear Yap to support ductal epithelial differentiation.DOI: http://dx.doi.org/10.7554/eLife.23499.014
